MNXR184355: ribosyldihydronicotinamide dehydrogenase (quinone)

Reaction: beta-nicotinamide D-riboside = a quinone + 1-(beta-D-ribofuranosyl)-1,4-dihydronicotinamide
Not balanced or not checked.
EC numbers: 1.10.5.1 (ribosyldihydronicotinamide dehydrogenase (quinone))

The same reaction in each source database:
- ModelSEED rxn41993: H+ + Reduced nicotinamide riboside + Quinones = N-Ribosylnicotinamide
